MNXR169811: guanosine-5'-diphospho-5'-[DNA] diphosphatase

Reaction: a 5'-end 5'-phospho-2'-deoxyribonucleoside-DNA (MNXM1090612) + GMP (MNXM1101285) = a 5'-end guanosine-5'-diphospho-5'-(2'-deoxyribonucleoside)-DNA (MNXM1090617) + H2O (WATER)
Not balanced or not checked.
Compounds:
- a 5'-end 5'-phospho-2'-deoxyribonucleoside-DNA (MNXM1090612; rheaG:13180)
- GMP (MNXM1101285; chebi:58115), C10H12N5O8P, charge -2, SMILES NC1=NC2=C(N=CN2[C@@H]2O[C@H](COP(=O)([O-])[O-])[C@@H](O)[C@H]2O)C(=O)N1
- a 5'-end guanosine-5'-diphospho-5'-(2'-deoxyribonucleoside)-DNA (MNXM1090617; rheaG:13185)
- H2O (WATER; mnx:WATER), H2O, charge 0, SMILES [H]O[H]
EC numbers: 3.6.1.70 (guanosine-5'-diphospho-5'-[DNA] diphosphatase)

The same reaction in each source database:
- Rhea 52136: a 5'-end guanosine-5'-diphospho-5'-(2'-deoxyribonucleoside)-DNA + H2O = a 5'-end 5'-phospho-2'-deoxyribonucleoside-DNA + GMP + 2 H(+)
